Data on one enzyme class from the literature (BRENDA)
Reaction: L-methionine = D-methionine

Adams, E. Amino acid racemases and epimerases (1972), The Enzymes, 3rd Ed. (Boyer, P. D. , ed. ), 6, 479-507.
Organisms: Pseudomonas sp.
Substrates and products: L-Methionine -> D-Methionine
Cofactors: pyridoxal 5'-phosphate (required)

Enzyme: EC 5.1.1.2: methionine racemase.
Class: Isomerases > Racemases and epimerases > Acting on amino acids and derivatives
Synonyms: Racemase, methionine